ModelSEED biochemistry: compounds

N-demethylindolmycin (cpd41760): formula C13H13N3O2, charge 0; SMILES C[C@H](c1c[nH]c2ccccc12)[C@@H]1OC(=N)NC1=O; InChIKey JMQXZRUQJGJVSC-HQJQHLMTSA-N; synonyms (5S)-2-amino-5-[(1R)-1-(1H-indol-3-yl)ethyl]-4-oxo-4,5-dihydro-1,3-oxazol-3-ium; ChEBI 91178; reaction: S-Adenosyl-L-methionine + N-demethylindolmycin <=> S-Adenosyl-homocysteine + H+ + indolmycin (rxn49638)
indolmycin (cpd41761): formula C14H15N3O2, charge 0; SMILES CN=C1NC(=O)[C@H]([C@H](C)c2c[nH]c3ccccc23)O1; InChIKey GNTVWGDQPXCYBV-PELKAZGASA-N; synonyms indolmycin cation; ChEBI 91179; reaction: S-Adenosyl-L-methionine + N-demethylindolmycin <=> S-Adenosyl-homocysteine + H+ + indolmycin (rxn49638)
12,18-dihydroxyoctadecanoate (cpd41762): formula C18H35O4, charge -1; SMILES O=C([O-])CCCCCCCCCCC(O)CCCCCCO; InChIKey ILQLNMYYQUJEBU-UHFFFAOYSA-M; synonyms 12,18-dihydroxystearate; ChEBI 91294; reaction: O2 + 12-hydroxyoctadecanoate + reduced [NADPH--hemoprotein reductase] <=> H2O + H+ + 12,18-dihydroxyoctadecanoate + oxidized [NADPH--hemoprotein reductase] (rxn52799)
(12R),18-dihydroxy-(9Z)-octadecenoate (cpd41763): formula C18H33O4, charge -1; SMILES O=C([O-])CCCCCCC/C=C\C[C@H](O)CCCCCCO; InChIKey CZPHPIIPERYZSA-OOYWPUHTSA-M; synonyms (9Z,12R)-12,18-dihydroxyoctadec-9-enoate; (R)-12,18-dihydroxyoleate; ChEBI 91300; reaction: O2 + Ricinoleic acid + reduced [NADPH--hemoprotein reductase] <=> H2O + H+ + (12R),18-dihydroxy-(9Z)-octadecenoate + oxidized [NADPH--hemoprotein reductase] (rxn52801)
5,20-dihydroxy-(6E,8Z,11Z,14Z,17Z)-eicosapentaenoate (cpd41764): formula C20H29O4, charge -1; SMILES O=C([O-])CCCC(O)/C=C/C=C\C/C=C\C/C=C\C/C=C\CCO; InChIKey YKIUQPPQZSVUED-OBYDOTQASA-M; synonyms (6E,8Z,11Z,14Z,17Z)-5,20-dihydroxyicosa-6,8,11,14,17-pentaenoate; (6E,8Z,11Z,14Z,17Z)-5,20-dihydroxyicosapentaenoate; 5,20-DiHEPE; MetaCyc CPD-24678; ChEBI 91301; reaction: O2 + 5-hydroxy-(6E,8Z,11Z,14Z,17Z)-eicosapentaenoate + reduced [NADPH--hemoprotein reductase] <=> H2O + H+ + 5,20-dihydroxy-(6E,8Z,11Z,14Z,17Z)-eicosapentaenoate + oxidized [NADPH--hemoprotein reductase] (rxn52800)
20S,23,24-trihydroxycholecalciferol (cpd41766): formula C27H44O4, charge 0; SMILES C=C1CC[C@H](O)C/C1=C/C=C1\CCC[C@]2(C)[C@@H](C(C)(O)CC(O)C(O)C(C)C)CC[C@@H]12; InChIKey MRYORDBNMGSEIJ-DDVDNJBSSA-N; synonyms (3S,5Z,7E)-9,10-secocholesta-5,7,10-triene-3,20,23,24-tetrol; 20S,23,24(OH)3D3; 20S,23,24-trihydroxyvitamin D3; ChEBI 91307; reaction: O2 + 2 H+ + 2 Reduced adrenodoxin + 20S,23-dihydroxycholecalciferol <=> H2O + 2 Oxidized adrenodoxin + 20S,23,24-trihydroxycholecalciferol (rxn52802)
20S,23,25-trihydroxycholecalciferol (cpd41767): formula C27H44O4, charge 0; SMILES C=C1CC[C@H](O)C/C1=C/C=C1\CCC[C@]2(C)[C@@H](C(C)(O)CC(O)CC(C)(C)O)CC[C@@H]12; InChIKey NFZNZUWOOKEBKC-GRHFVJACSA-N; synonyms (3S,5Z,7E)-9,10-secocholesta-5,7,10-triene-3,20,23,25-tetrol; 20S,23,25(OH)3D3; ChEBI 91308; reaction: O2 + 2 H+ + 2 Reduced adrenodoxin + 20S,23-dihydroxycholecalciferol <=> H2O + 2 Oxidized adrenodoxin + 20S,23,25-trihydroxycholecalciferol (rxn52803)
triacetin (cpd41768): formula C9H14O6, charge 0; SMILES CC(=O)OCC(COC(C)=O)OC(C)=O; InChIKey URAYPUMNDPQOKB-UHFFFAOYSA-N; synonyms 1,2,3-Propanetriol triacetate; 1,2,3-Propanetriyl triacetate; 1,2,3-triacetoxypropane; 1,2,3-triacetylglycerol; 2-(Acetyloxy)-1-[(acetyloxy)methyl]ethyl acetate; E 1518; E-1518; E1518; ChEBI 9661; reaction: H2O + triacetin <=> Acetate + H+ + diacetylglycerol (rxn52541)
L-arginyl-[ribosomal protein uL16] (cpd41775): reaction: O2 + 2-Oxoglutarate + L-arginyl-[ribosomal protein uL16] <=> CO2 + Succinate + (3R)-3-hydroxy-L-arginyl-[ribosomal protein uL16] (rxn51405)
(3R)-3-hydroxy-L-arginyl-[ribosomal protein uL16] (cpd41776): reaction: O2 + 2-Oxoglutarate + L-arginyl-[ribosomal protein uL16] <=> CO2 + Succinate + (3R)-3-hydroxy-L-arginyl-[ribosomal protein uL16] (rxn51405)
uridine(38/39/40) in tRNA (cpd41777): reaction: uridine(38/39/40) in tRNA <=> pseudouridine(38/39/40) in tRNA (rxn49474)
pseudouridine(38/39/40) in tRNA (cpd41778): reaction: uridine(38/39/40) in tRNA <=> pseudouridine(38/39/40) in tRNA (rxn49474)
uridine(516) in 16S rRNA (cpd41779): reaction: uridine(516) in 16S rRNA <=> pseudouridine(516) in 16S rRNA (rxn50895)
pseudouridine(516) in 16S rRNA (cpd41780): reaction: uridine(516) in 16S rRNA <=> pseudouridine(516) in 16S rRNA (rxn50895)
uridine(2457) in 23S rRNA (cpd41781): reaction: uridine(2457) in 23S rRNA <=> pseudouridine(2457) in 23S rRNA (rxn50896)
pseudouridine(2457) in 23S rRNA (cpd41782): reaction: uridine(2457) in 23S rRNA <=> pseudouridine(2457) in 23S rRNA (rxn50896)
uridine(2604) in 23S rRNA (cpd41783): reaction: uridine(2604) in 23S rRNA <=> pseudouridine(2604) in 23S rRNA (rxn50897)
pseudouridine(2604) in 23S rRNA (cpd41784): reaction: uridine(2604) in 23S rRNA <=> pseudouridine(2604) in 23S rRNA (rxn50897)
uridine(2605) in 23S rRNA (cpd41785): reaction: uridine(2605) in 23S rRNA <=> pseudouridine(2605) in 23S rRNA (rxn51550)
pseudouridine(2605) in 23S rRNA (cpd41786): reaction: uridine(2605) in 23S rRNA <=> pseudouridine(2605) in 23S rRNA (rxn51550)
uridine(1911/1915/1917) in 23S rRNA (cpd41787): reaction: uridine(1911/1915/1917) in 23S rRNA <=> pseudouridine(1911/1915/1917) in 23S rRNA (rxn51551)
pseudouridine(1911/1915/1917) in 23S rRNA (cpd41788): reaction: uridine(1911/1915/1917) in 23S rRNA <=> pseudouridine(1911/1915/1917) in 23S rRNA (rxn51551)
uridine(955/2504/2580) in 23S rRNA (cpd41789): reaction: uridine(955/2504/2580) in 23S rRNA <=> pseudouridine(955/2504/2580) in 23S rRNA (rxn51552)
pseudouridine(955/2504/2580) in 23S rRNA (cpd41790): reaction: uridine(955/2504/2580) in 23S rRNA <=> pseudouridine(955/2504/2580) in 23S rRNA (rxn51552)
uridine(55) in tRNA (cpd41791): reaction: uridine(55) in tRNA <=> pseudouridine(55) in tRNA (rxn51553)
pseudouridine(55) in tRNA (cpd41792): reaction: uridine(55) in tRNA <=> pseudouridine(55) in tRNA (rxn51553)
uridine(65) in tRNA (cpd41793): reaction: uridine(65) in tRNA <=> pseudouridine(65) in tRNA (rxn51554)
pseudouridine(65) in tRNA (cpd41794): reaction: uridine(65) in tRNA <=> pseudouridine(65) in tRNA (rxn51554)
uridine(13) in tRNA (cpd41795): reaction: uridine(13) in tRNA <=> pseudouridine(13) in tRNA (rxn51555)
pseudouridine(13) in tRNA (cpd41796): reaction: uridine(13) in tRNA <=> pseudouridine(13) in tRNA (rxn51555)
pseudouridine(32) in tRNA (cpd41797): reaction: Uridine32-in-tRNA <=> pseudouridine(32) in tRNA (rxn51556)
uridine(746) in 23S rRNA (cpd41798): reaction: uridine(746) in 23S rRNA <=> pseudouridine(746) in 23S rRNA (rxn51557)
pseudouridine(746) in 23S rRNA (cpd41799): reaction: uridine(746) in 23S rRNA <=> pseudouridine(746) in 23S rRNA (rxn51557)
pseudouridine(31) in tRNA (cpd41800): reaction: Uridine31-in-tRNA <=> pseudouridine(31) in tRNA (rxn51558)
uridine(2819) in 21S rRNA (cpd41801): reaction: uridine(2819) in 21S rRNA <=> pseudouridine(2819) in 21S rRNA (rxn51559)
pseudouridine(2819) in 21S rRNA (cpd41802): reaction: uridine(2819) in 21S rRNA <=> pseudouridine(2819) in 21S rRNA (rxn51559)
uridine(27/28) in mitochondrial tRNA (cpd41803): reaction: uridine(27/28) in mitochondrial tRNA <=> pseudouridine(27/28) in mitochondrial tRNA (rxn51560)
pseudouridine(27/28) in mitochondrial tRNA (cpd41804): reaction: uridine(27/28) in mitochondrial tRNA <=> pseudouridine(27/28) in mitochondrial tRNA (rxn51560)
uridine(38/39) in tRNA (cpd41805): reaction: uridine(38/39) in tRNA <=> pseudouridine(38/39) in tRNA (rxn51561)
pseudouridine(38/39) in tRNA (cpd41806): reaction: uridine(38/39) in tRNA <=> pseudouridine(38/39) in tRNA (rxn51561)
a D-aminoacyl-tRNA (cpd41808): reaction: H2O + a D-aminoacyl-tRNA <=> H+ + D-Amino acid + a tRNA (rxn48870)
guanosine(37) in tRNA (cpd41815): reaction: S-Adenosyl-L-methionine + guanosine(37) in tRNA <=> S-Adenosyl-homocysteine + H+ + N(1)-methylguanosine(37) in tRNA (rxn50566)
N(1)-methylguanosine(37) in tRNA (cpd41816): reaction: S-Adenosyl-L-methionine + guanosine(37) in tRNA <=> S-Adenosyl-homocysteine + H+ + N(1)-methylguanosine(37) in tRNA (rxn50566)
8-methyladenosine(2503) in 23S rRNA (cpd41818): reaction: 2 S-Adenosyl-L-methionine + 2 reduced [2Fe-2S]-[ferredoxin] + adenosine(2503) in 23S rRNA <=> S-Adenosyl-homocysteine + L-Methionine + 5'-Deoxyadenosine + 2 oxidized [2Fe-2S]-[ferredoxin] + 8-methyladenosine(2503) in 23S rRNA (rxn51574)
uridine(747) in 23S rRNA (cpd41819): reaction: S-Adenosyl-L-methionine + uridine(747) in 23S rRNA <=> S-Adenosyl-homocysteine + H+ + 5-methyluridine(747) in 23S rRNA (rxn51573)
5-methyluridine(747) in 23S rRNA (cpd41820): reaction: S-Adenosyl-L-methionine + uridine(747) in 23S rRNA <=> S-Adenosyl-homocysteine + H+ + 5-methyluridine(747) in 23S rRNA (rxn51573)
apo-[citrate lyase ACP] (cpd41821): reaction: 2'-(5''-triphosphoribosyl)-3'-dephospho-CoA + apo-[citrate lyase ACP] <=> PPi + holo-[citrate lyase ACP] (rxn49055)
apo-[malonate decarboxylase ACP] (cpd41823): reaction: 2'-(5''-triphosphoribosyl)-3'-dephospho-CoA + apo-[malonate decarboxylase ACP] <=> PPi + holo-[malonate decarboxylase ACP] (rxn51577)
holo-[malonate decarboxylase ACP] (cpd41824): reaction: 2'-(5''-triphosphoribosyl)-3'-dephospho-CoA + apo-[malonate decarboxylase ACP] <=> PPi + holo-[malonate decarboxylase ACP] (rxn51577)
N(1)-methylguanosine(37) in tRNA(Phe) (cpd41828): reaction: S-Adenosyl-L-methionine + Pyruvate + N(1)-methylguanosine(37) in tRNA(Phe) <=> H2O + CO2 + L-Methionine + 5'-Deoxyadenosine + 4-demethylwyosine(37) in tRNA(Phe) (rxn50496)
N-(ADP-D-ribosyl)diphthamide-[translation elongation factor 2] (cpd41835): reaction: NAD + diphthamide-[translation elongation factor 2] <=> H+ + Nicotinamide + N-(ADP-D-ribosyl)diphthamide-[translation elongation factor 2] (rxn48712)
6-carboxyhexanoyl-[ACP] methyl ester (cpd41836): reaction: H2O + 6-carboxyhexanoyl-[ACP] methyl ester <=> H+ + Methanol + 6-carboxyhexanoyl-[ACP] (rxn51585)
N(7)-methylguanosine(46) in tRNA (cpd41837): reaction: S-Adenosyl-L-methionine + guanosine(46) in tRNA <=> S-Adenosyl-homocysteine + N(7)-methylguanosine(46) in tRNA (rxn51586)
guanosine(46) in tRNA (cpd41838): reaction: S-Adenosyl-L-methionine + guanosine(46) in tRNA <=> S-Adenosyl-homocysteine + N(7)-methylguanosine(46) in tRNA (rxn51586)
guanosine(18) in tRNA (cpd41839): reaction: S-Adenosyl-L-methionine + guanosine(18) in tRNA <=> S-Adenosyl-homocysteine + H+ + 2'-O-methylguanosine(18) in tRNA (rxn49326)
2'-O-methylguanosine(18) in tRNA (cpd41840): reaction: S-Adenosyl-L-methionine + guanosine(18) in tRNA <=> S-Adenosyl-homocysteine + H+ + 2'-O-methylguanosine(18) in tRNA (rxn49326)
5-aminomethyl-2-thiouridine(34) in tRNA (cpd41844): reaction: S-Adenosyl-L-methionine + 5-aminomethyl-2-thiouridine(34) in tRNA <=> S-Adenosyl-homocysteine + H+ + 5-methylaminomethyl-2-thiouridine(34) in tRNA (rxn49286)
uridine(2552) in 23S rRNA (cpd41845): reaction: S-Adenosyl-L-methionine + uridine(2552) in 23S rRNA <=> S-Adenosyl-homocysteine + H+ + 2'-O-methyluridine(2552) in 23S rRNA (rxn51589)
2'-O-methyluridine(2552) in 23S rRNA (cpd41846): reaction: S-Adenosyl-L-methionine + uridine(2552) in 23S rRNA <=> S-Adenosyl-homocysteine + H+ + 2'-O-methyluridine(2552) in 23S rRNA (rxn51589)
uridine(2791) in 21S rRNA (cpd41847): reaction: S-Adenosyl-L-methionine + uridine(2791) in 21S rRNA <=> S-Adenosyl-homocysteine + H+ + 2'-O-methyluridine(2791) in 21S rRNA (rxn51590)
2'-O-methyluridine(2791) in 21S rRNA (cpd41848): reaction: S-Adenosyl-L-methionine + uridine(2791) in 21S rRNA <=> S-Adenosyl-homocysteine + H+ + 2'-O-methyluridine(2791) in 21S rRNA (rxn51590)
guanosine(527) in 16S rRNA (cpd41851): reaction: S-Adenosyl-L-methionine + guanosine(527) in 16S rRNA <=> S-Adenosyl-homocysteine + N(7)-methylguanosine(527) in 16S rRNA (rxn51591)
N(7)-methylguanosine(527) in 16S rRNA (cpd41852): reaction: S-Adenosyl-L-methionine + guanosine(527) in 16S rRNA <=> S-Adenosyl-homocysteine + N(7)-methylguanosine(527) in 16S rRNA (rxn51591)